Variant: CDKN2A deletion
KEGG variant 1029v1, Homo sapiens
Type: 
Gene: CDKN2A  cyclin-dependent kinase inhibitor 2A isoform p16INK4a

[Variations]
* CDKN2A deletion; COSM: 12523

[Networks]
* Cell cycle (cancer) (nt06230)
* Pancreatic cancer (nt06262)
* Hepatocellular carcinoma (nt06263)
* Bladder cancer (nt06265)
* Melanoma (nt06268)
* Glioma (nt06273)
* Chronic myeloid leukemia (nt06276)

[Diseases]
* Chronic myeloid leukemia (H00004)
* Pancreatic cancer (H00019)
* Bladder cancer (H00022)
* Melanoma (H00038)
* Glioma (H00042)
* Hepatocellular carcinoma (H00048)

[References]
* Serra A et al. Involvement of the cyclin-dependent kinase-4 inhibitor (CDKN2) gene in the pathogenesis of lymphoid blast crisis of chronic myelogenous leukaemia. Br J Haematol 91:625-9 (1995) PMID:8555065
* Sill H et al. Homozygous deletions of the p16 tumor-suppressor gene are associated with lymphoid transformation of chronic myeloid leukemia. Blood 85:2013-6 (1995) PMID:7718873
* Berggren P et al. Detecting homozygous deletions in the CDKN2A(p16(INK4a))/ARF(p14(ARF)) gene in urinary bladder cancer using real-time quantitative PCR. Clin Cancer Res 9:235-42 (2003)
* Orlow I et al. Deletions of the INK4A gene in superficial bladder tumors. Association with recurrence. Am J Pathol 155:105-13 (1999) doi:10.1016/S0002-9440(10)65105-X
* Sibin MK et al. CDKN2A exon-wise deletion status and novel somatic mutations in Indian glioma patients. Tumour Biol 35:1467-72 (2014) doi:10.1007/s13277-013-1201-5
* Schulze K et al. Exome sequencing of hepatocellular carcinomas identifies new mutational signatures and potential therapeutic targets. Nat Genet 47:505-511 (2015) doi:10.1038/ng.3252
